A glycan

Properties
* Mass: 1127 (Cer)
* Composition: (Gal)2 (GalNAc)1 (Glc)1 (LFuc)1 (Neu5Ac)1 (Cer)1

The glycan described above: (Gal)2 (GalNAc)1 (Glc)1 (LFuc)1 (Neu5Ac)1 (Cer)1
KEGG glycan G05609

Cross-references
* CCSD
* GlyTouCan: G02660UC
* JCGGDB: JCGG-STR031058
* LipidBank: GSG1297
